inositol oxygenase
EC 1.13.99.1
Class: Oxidoreductases > Acting on single donors with incorporation of molecular oxygen (oxygenases) > Miscellaneous
Systematic name: myo-inositol:oxygen oxidoreductase
Also called: meso-inositol oxygenase; myo-inositol oxygenase; MOO

## Reaction
  myo-inositol + O2 = D-glucuronate + H2O

## Reactions in KEGG
  myo-Inositol + Oxygen <=> D-Glucuronate + H2O (R01184)

## Substrates
  myo-inositol; O2

## Products
  D-glucuronate; H2O

## Pathways
  Ascorbate and aldarate metabolism (map00053)
  Inositol phosphate metabolism (map00562)
  Metabolic pathways (map01100)

## Comment
  An iron protein.

## Orthologs
  inositol oxygenase (MIOX, K00469): human MIOX; Arabidopsis MIOX1, MIOX2, MIOX4, MIOX5

## History
  EC 1.13.99.1 created 1961 as EC 1.99.2.6, transferred 1965 to EC 1.13.1.11, transferred 1972 to EC 1.13.99.1, modified 2002

## References
  CHARALAMPOUS FC. Biochemical studies on inositol. V. Purification and properties of the enzyme that cleaves inositol to D-glucuronic acid. J Biol Chem 234:220-7 (1959) PMID:13630882
  Reddy CC et al. myo-Inositol oxygenase from hog kidney. I. Purification and characterization of the oxygenase and of an enzyme complex containing the oxygenase and D-glucuronate reductase. J Biol Chem 256:8510-8 (1981) PMID:7263666
  Arner RJ et al. myo-Inositol oxygenase: molecular cloning and expression of a unique enzyme that oxidizes myo-inositol and D-chiro-inositol. Biochem J 360:313-20 (2001) PMID:11716759
